O-Succinyl-L-homoserine (cpd00822) in ModelSEED biochemistry

formula C8H12NO6, charge -1, mass 218.0; SMILES [NH3+][C@@H](CCOC(=O)CCC(=O)[O-])C(=O)[O-]; InChIKey GNISQJGXJIDKDJ-YFKPBYRVSA-M

Synonyms: (2S)-2-ammonio-4-[(3-carboxylatopropanoyl)oxy]butanoate; (2S)-2-azaniumyl-4-[(3-carboxylatopropanoyl)oxy]butanoate; O-Succinylhomoserine; O-succinyl-L-homoserinate anion; O-succinyl-homoserine; O4-Succinyl-L-homoserine; succinyl-homoserine

KEGG C01118, C05701; MetaCyc O-SUCCINYL-L-HOMOSERINE; ChEBI 57661; BiGG suchms

Formed in:
- Succinyl-CoA + L-Homoserine => CoA + O-Succinyl-L-homoserine (rxn01304, EC 2.3.1.46)
Consumed in:
- H2O + O-Succinyl-L-homoserine => NH3 + Succinate + H+ + 2-Oxobutyrate (rxn00740, EC 2.5.1.48, 4.3.1.-)
- L-Cysteine + O-Succinyl-L-homoserine => Succinate + H+ + Cystathionine (rxn01816, EC 2.5.1.48)
- H2S + O-Succinyl-L-homoserine => Succinate + Homocysteine (rxn05957, EC 2.5.1.-, 2.5.1.48)
- MTTL + O-Succinyl-L-homoserine => Succinate + L-Methionine + H+ (rxn09948, EC 4.2.99.9)
- L-Cysteine + O-Succinyl-L-homoserine => Succinate + H+ + L-Cystathionine (rxn15395, EC 2.5.1.48, 4.2.99.9)
- O-Succinyl-L-homoserine + Selenocysteine => Succinate + H+ + Selenocystathionine (rxn31266, EC 1.1.1.124, 1.1.1.138)
- Cysteine [outside] + O-Succinyl-L-homoserine [outside] => Succinate [inside] + H+ [outside] + Cystathionine [outside] (rxn33982, EC 4.2.99.9)
- O-Succinyl-L-homoserine + Selenocysteine <=> Succinate + Selenocystathionine (rxn35489)
- O-Succinyl-L-homoserine + Thioether <=> Succinate + Homocysteine (rxn39103)
- O-Succinyl-L-homoserine => Succinate + H+ + 2-Aminobut-2-enoate (rxn40741)